Reaction: p-cresol sulfate (MNXM1371314) [side 1] = p-cresol sulfate (MNXM1371314) [side 2]
Mass and charge balanced. Transport between compartments.

The same reaction in each source database:
- BiGG: P-Cresol Sulfate [model boundary] = P-Cresol Sulfate [extracellular]
- BiGG: P-Cresol Sulfate [extracellular] = P-Cresol Sulfate [cytosol]
- VMH: p-Cresol sulfate [cytosol] => p-Cresol sulfate [extracellular]
- VMH: p-Cresol sulfate [extracellular] => p-Cresol sulfate [cytosol]

Names: Exchange of P-Cresol Sulfate; Secretion of P-Cresol Sulfate

Source identifiers: BiGG EX_pcs_e, BiGG PCSsec, VMH PCSsec, VMH PCSup
MetaNetX MNXR156992
